# etd1

Organism: Schizosaccharomyces pombe
Source: Gene Ontology annotations (PomBase)

Regulated targets (1):
- spg1 (SPAC1565.06c), GTPase Spg1: target of GTPase activator activity, experiment, during or as part of mitotic anaphase B, positive regulation of septation initiation signaling, PMID 19736319

Regulator gene: SPAC1006.08, Spg1-binding protein Etd1
